IMP biosynthesis via de novo pathway in Bartonella henselae (strain ATCC 49882 / DSM 28221 / CCUG 30454 / Houston 1) (Rochalimaea henselae)

Class: Purine metabolism

Sub-pathway: 5-amino-1-(5-phospho-D-ribosyl)imidazole from N(2)-formyl-N(1)-(5-phospho-D-ribosyl)glycinamide
Step 1 of 2: Phosphoribosylformylglycinamidine synthase subunit PurL, gene purL (BH09740), UniProt Q6G335, EC 6.3.5.3
  N(2)-formyl-N(1)-(5-phospho-beta-D-ribosyl)glycinamide + L-glutamine + ATP + H2O = 2-formamido-N(1)-(5-O-phospho-beta-D-ribosyl)acetamidine + L-glutamate + ADP + phosphate + H(+) [RHEA:17129]
  Location: Cytoplasm
  Evidence for the pathway: by sequence model
Step 1 of 2: Phosphoribosylformylglycinamidine synthase subunit PurQ, gene purQ (BH09730), UniProt Q6G336, EC 6.3.5.3, 3.5.1.2
  N(2)-formyl-N(1)-(5-phospho-beta-D-ribosyl)glycinamide + L-glutamine + ATP + H2O = 2-formamido-N(1)-(5-O-phospho-beta-D-ribosyl)acetamidine + L-glutamate + ADP + phosphate + H(+) [RHEA:17129]
  L-glutamine + H2O = L-glutamate + NH4(+) [RHEA:15889]
  Location: Cytoplasm
  Function: Part of the phosphoribosylformylglycinamidine synthase complex involved in the purines biosynthetic pathway. Catalyzes the ATP-dependent conversion of formylglycinamide ribonucleotide (FGAR) and glutamine to yield formylglycinamidine ribonucleotide (FGAM) and glutamate. The FGAM synthase complex is composed of three subunits. PurQ produces an ammonia molecule by converting glutamine to glutamate. PurL transfers the ammonia molecule to FGAR to form FGAM in an ATP-dependent manner. PurS interacts with PurQ and PurL and is thought to assist in the transfer of the ammonia molecule from PurQ to PurL.
  Evidence for the pathway: by sequence model
Step 2 of 2: Phosphoribosylformylglycinamidine cyclo-ligase, gene purM (BH09560), UniProt Q6G5R9, EC 6.3.3.1
  2-formamido-N(1)-(5-O-phospho-beta-D-ribosyl)acetamidine + ATP = 5-amino-1-(5-phospho-beta-D-ribosyl)imidazole + ADP + phosphate + H(+) [RHEA:23032]
  Location: Cytoplasm
  Evidence for the pathway: by sequence model

Sub-pathway: 5-amino-1-(5-phospho-D-ribosyl)imidazole-4-carboxamide from 5-amino-1-(5-phospho-D-ribosyl)imidazole-4-carboxylate
Step 1 of 2: Phosphoribosylaminoimidazole-succinocarboxamide synthase, gene purC (BH09710), UniProt Q6G338, EC 6.3.2.6
  5-amino-1-(5-phospho-D-ribosyl)imidazole-4-carboxylate + L-aspartate + ATP = (2S)-2-[5-amino-1-(5-phospho-beta-D-ribosyl)imidazole-4-carboxamido]succinate + ADP + phosphate + 2 H(+) [RHEA:22628]
  Evidence for the pathway: by sequence model

Sub-pathway: 5-formamido-1-(5-phospho-D-ribosyl)imidazole-4-carboxamide from 5-amino-1-(5-phospho-D-ribosyl)imidazole-4-carboxamide (10-formyl THF route)
Step 1 of 1: Bifunctional purine biosynthesis protein PurH, gene purH (BH15970), UniProt Q6G5S5, EC 2.1.2.3, 3.5.4.10
  (6R)-10-formyltetrahydrofolate + 5-amino-1-(5-phospho-beta-D-ribosyl)imidazole-4-carboxamide = 5-formamido-1-(5-phospho-D-ribosyl)imidazole-4-carboxamide + (6S)-5,6,7,8-tetrahydrofolate [RHEA:22192]
  IMP + H2O = 5-formamido-1-(5-phospho-D-ribosyl)imidazole-4-carboxamide [RHEA:18445]
  Evidence for the pathway: by sequence model

Sub-pathway: IMP from 5-formamido-1-(5-phospho-D-ribosyl)imidazole-4-carboxamide
Step 1 of 1: Bifunctional purine biosynthesis protein PurH, gene purH (BH15970), UniProt Q6G5S5, EC 2.1.2.3, 3.5.4.10
  (6R)-10-formyltetrahydrofolate + 5-amino-1-(5-phospho-beta-D-ribosyl)imidazole-4-carboxamide = 5-formamido-1-(5-phospho-D-ribosyl)imidazole-4-carboxamide + (6S)-5,6,7,8-tetrahydrofolate [RHEA:22192]
  IMP + H2O = 5-formamido-1-(5-phospho-D-ribosyl)imidazole-4-carboxamide [RHEA:18445]
  Evidence for the pathway: by sequence model
